MNXR168288: 25S rRNA (uracil(2843)-N(3))-methyltransferase

Reaction: uridine(2843) in 25S rRNA + S-adenosyl-L-methionine = N(3)-methyluridine(2843) in 25S rRNA + S-adenosyl-L-homocysteine
Not balanced or not checked.
Compounds:
- uridine(2843) in 25S rRNA (MNXM1090093; rheaG:10393)
- S-adenosyl-L-methionine (MNXM1363767; chebi:59789), C15H23N6O5S, charge 1, SMILES C[S+](CC[C@H]([NH3+])C(=O)[O-])C[C@H]1O[C@@H](N2C=NC3=C2N=CN=C3N)[C@H](O)[C@@H]1O
- N(3)-methyluridine(2843) in 25S rRNA (MNXM1090094; rheaG:10394)
- S-adenosyl-L-homocysteine (MNXM1102167; chebi:57856), C14H20N6O5S, charge 0, SMILES NC1=NC=NC2=C1N=CN2[C@@H]1O[C@H](CSCC[C@H]([NH3+])C(=O)[O-])[C@@H](O)[C@H]1O
EC numbers: 2.1.1.312 (25S rRNA (uracil(2843)-N(3))-methyltransferase)

The same reaction in each source database:
- Rhea 43184: uridine(2843) in 25S rRNA + S-adenosyl-L-methionine = N(3)-methyluridine(2843) in 25S rRNA + S-adenosyl-L-homocysteine + H(+)
